Relations of Homo sapiens 2,3-diketogulonate in Recon X, through Pathway Commons
These relations were computed from reaction records, so a cited paper may support only one of the underlying steps.

2,3-diketogulonate is produced from dehydroascorbide(1-) [PMID 9296457].
2,3-diketogulonate is used to produce L-erythrulose [PMID 10727845]; L-lyxonic acid [PMID 9296457]; L-threonate [PMID 9296457, 10727845]; L-xylonate [PMID 9296457]; oxalate(2-) [PMID 9296457, 10727845].
2,3-diketogulonate reacts with hydrogen peroxide [PMID 9296457, 10727845].